Caption: Schematic workflow for establishing the estrogen-response-related risk model and a multidimensional evaluation of patients in different risk groups. First, the transcriptome data and the corresponding clinical characteristics data of UCEC were downloaded from the UCSC Xena browser and cBioPortal. These tumor samples (the Entire set) were then randomly classified into the Training set (n = 268) and the Validation set (n = 267). The ssGSEA scores of various hallmarks were calculated based on the transcriptome profiling of the Entire set and gene sets of MSigDB using ssGSEA. We identified that the “Estrogen response late” ssGSEA score was the most significant protective factor for OS and DFS in UCEC. Subsequently, the LASSO Cox analysis model was used to identify and construct a prognostic gene signature in the Training set, further verified in the Validation set and Entire set. Next, UCEC patients from the TCGA dataset were divided into low- and high-risk groups according to the median risk score. The Kaplan–Meier curves, ROC curves, univariate and multivariate Cox regression, and nomogram were performed to identify the independent predictors of OS. To elucidate differences in biological characteristics between the two risk groups, pathway enrichment, immune landscape, genomic alterations, and therapeutic responses were evaluated to satisfy this objective.
Paper: A 13-Gene Signature Based on Estrogen Response Pathway for Predicting Survival and Immune Responses of Patients With UCEC. Yimin Li, et al. Front Mol Biosci. 2022;9:833910. PMC9087353, F1
Pathway figure: 13-Gene Signature Based on Estrogen Response Pathway for Predicting Survival and Immune Responses of Patients With UCEC
